NFYB (nuclear transcription factor Y subunit beta)
Homo sapiens, OmniPath curated transcription factor targets

Targets, with the resources that list them (425):
- PMS2: ENCODE-proximal
- KAT6B: ENCODE-proximal
- TCERG1: ENCODE-proximal
- ZNF273: ENCODE-proximal
- GGCT: DoRothEA, ENCODE-proximal, ReMap
- TMEM97: ENCODE-proximal
- LENG1: ENCODE-proximal
- CEP131: ENCODE-proximal
- YPEL1 (yippee like 1): ENCODE-proximal
- SPATC1L: ENCODE-proximal
- DPEP1: ENCODE-distal
- CPN2: ENCODE-distal
- KPNB1 (karyopherin subunit beta 1): DoRothEA, ENCODE-proximal, ReMap
- NFKBIB: ENCODE-proximal
- KIF1B: ENCODE-proximal
- ZNF675 (zinc finger protein 675): ENCODE-proximal
- CNOT3: ENCODE-proximal
- COL6A1: ENCODE-distal
- UNG: ENCODE-proximal
- PGP: ENCODE-proximal
- PSMD4: ENCODE-proximal
- TUBB1: ENCODE-distal
- ZNF595: ENCODE-proximal
- UBALD2: ENCODE-proximal
- NUDT2: ENCODE-proximal
- MCM5: DoRothEA, ENCODE-proximal, ReMap
- YIF1A: ENCODE-proximal
- ANKRD39: ENCODE-proximal
- CNEP1R1: ENCODE-proximal
- HBB: CollecTRI, DoRothEA, TRRUST; PMID 15833715
- ANAPC5: DoRothEA, ENCODE-proximal, ReMap
- CAMTA1: ENCODE-proximal
- ASGR1: ENCODE-distal
- ZNF691: ENCODE-proximal
- SHARPIN: ENCODE-proximal
- ACAP2 (ArfGAP with coiled-coil, ankyrin repeat and PH domains 2): ENCODE-proximal
- PDE6D: ENCODE-proximal
- ARVCF (ARVCF delta catenin family member): DoRothEA, ENCODE-proximal, ReMap
- WASF2: ENCODE-proximal
- ZBTB5: ENCODE-proximal
- CCND2: CollecTRI, DoRothEA, TRRUST; PMID 9339900
- DGCR8: ENCODE-proximal
- FBXO5: ENCODE-proximal
- DOLPP1: ENCODE-proximal
- AMPD3: ENCODE-distal
- NFE2L1: DoRothEA, ENCODE-proximal, ReMap
- ANKHD1: ENCODE-proximal
- MRPL4: ENCODE-proximal
- ERV3-1: ENCODE-proximal
- PAK4: ARACNe-GTEx, DoRothEA, ENCODE-proximal, ReMap
- GATAD2A: ENCODE-proximal
- H2AX: ENCODE-proximal
- HAPSTR1: ENCODE-proximal
- PLEKHH2: ENCODE-proximal
- TXNDC5: ENCODE-distal
- KHSRP: ENCODE-proximal
- CKAP5 (cytoskeleton associated protein 5): ENCODE-proximal
- SERTAD1: ENCODE-proximal
- TPCN1: ENCODE-proximal
- SPC25: ENCODE-proximal
- TNRC6B: ENCODE-proximal
- CDKN3: ENCODE-proximal
- HLTF: ENCODE-proximal
- BLOC1S3: ENCODE-proximal
- SOX3: CollecTRI, DoRothEA, TRRUST; PMID 19799567
- PHTF2 (putative homeodomain transcription factor 2): ENCODE-proximal
- CCNB1: DoRothEA, ENCODE-proximal, IntAct, ReMap
- ORMDL2: ENCODE-proximal
- FYN: ENCODE-proximal
- PIF1: ENCODE-proximal
- ZNF556: ENCODE-proximal
- TDRKH: ENCODE-proximal
- SPTLC2 (serine palmitoyltransferase long chain base subunit 2): ENCODE-proximal
- IER5L: ENCODE-proximal
- TCF19 (transcription factor 19): ENCODE-proximal
- GLYR1: ENCODE-proximal
- MSANTD4: ENCODE-proximal
- ATP5IF1: ENCODE-proximal
- ETFB: DoRothEA, ENCODE-distal, ReMap
- RNF6: ENCODE-proximal
- ZNF431: ENCODE-proximal
- DCAF15: ENCODE-proximal
- DCAF7: ENCODE-proximal
- RAB11B: DoRothEA, ENCODE-proximal, ReMap
- RBM4: ENCODE-proximal
- PCSK6: ENCODE-distal
- CDC45: ENCODE-proximal
- FOS: CollecTRI, DoRothEA, TRRUST; PMID 23595228
- BST2: ENCODE-distal
- FTCD: ENCODE-distal
- CA5A: ENCODE-distal
- BCAS3: DoRothEA, ENCODE-proximal, ReMap
- ZMYM2: ENCODE-proximal
- TMEM45A: DoRothEA, ENCODE-proximal, ReMap
- ZNF775: ENCODE-proximal
- TYK2: ENCODE-proximal
- TEDC1: ENCODE-proximal
- WDR45: ENCODE-proximal
- ZNF430: ENCODE-proximal
- RBM15: ENCODE-proximal
- TMEM160: DoRothEA, ENCODE-proximal, ReMap
- H3C3: DoRothEA, ENCODE-proximal, ReMap
- GTF3C5: ENCODE-proximal
- RPSA2: ENCODE-proximal
- ABCB1: CollecTRI, DoRothEA, TRRUST; PMID 18234965
- TMEM60: ENCODE-proximal
- DNAAF3: ENCODE-proximal
- ASPSCR1: ENCODE-distal
- ZNF555: ENCODE-proximal
- FDFT1: DoRothEA, ENCODE-proximal, JASPAR, ReMap
- G3BP1: ENCODE-proximal
- FAM117A: DoRothEA, ENCODE-proximal, JASPAR, ReMap
- TTBK2: ENCODE-proximal
- C5orf22: ENCODE-proximal
- FRYL: ENCODE-proximal
- CALU: ENCODE-proximal
- ZNF107: ENCODE-proximal
- TEPSIN (TEPSIN adaptor related protein complex 4 accessory protein): ENCODE-proximal
- NR5A1: ENCODE-distal
- MON1B: ENCODE-proximal
- NUP214: ENCODE-proximal
- APOC1: ENCODE-distal
- SPSB3: ENCODE-proximal
- MVD (mevalonate diphosphate decarboxylase): ENCODE-proximal
- RBM27: ENCODE-proximal
- TMEM161A: ENCODE-proximal
- RHEB (Ras homolog, mTORC1 binding): ENCODE-proximal
- DDX39A: ENCODE-proximal
- MRPL28: ENCODE-proximal
- H2AZ2: ENCODE-proximal
- FAAP24: ENCODE-proximal
- BAZ1B: ARACNe-GTEx, DoRothEA, ENCODE-proximal, ReMap
- HOXB7: CollecTRI, DoRothEA, TRRUST; PMID 12697323
- C21orf58: ENCODE-proximal
- MIR22HG: DoRothEA, ENCODE-proximal, ReMap
- CHD8: DoRothEA, ENCODE-proximal, ReMap
- ENSA: ENCODE-proximal
- NOTUM: ENCODE-distal
- RFX1: DoRothEA, ENCODE-proximal, ReMap
- ALKBH7: ENCODE-proximal
- PPP1R13L: ENCODE-distal
- CCL14: ENCODE-distal
- ZNF138: ENCODE-proximal
- MACO1: ENCODE-proximal
- ERAP1: ENCODE-proximal
- MRGPRF: ENCODE-distal
- STAG3L4: ENCODE-proximal
- HSPA5: ENCODE-proximal
- NDUFAF8: ENCODE-proximal
- MXD1: ENCODE-proximal
- ABCB8: ENCODE-proximal
- CENPA: ENCODE-proximal
- SPRYD3: ENCODE-proximal
- MYH9: ENCODE-proximal
- TMEM183A: ENCODE-proximal
- TLE3: DoRothEA, ENCODE-proximal, ReMap
- SS18L2: DoRothEA, ENCODE-proximal, ReMap
- MAGEA9B: ENCODE-distal
- NUBP2 (NUBP iron-sulfur cluster assembly factor 2, cytosolic): ENCODE-proximal
- TMEM45B: ENCODE-distal
- DCUN1D4: ENCODE-proximal
- DNM2: DoRothEA, ENCODE-proximal, ReMap
- NPHP4: ENCODE-proximal
- IGFBP1: CollecTRI, DoRothEA, HTRI, HTRIdb; PMID 10687862
- SLC39A1: DoRothEA, ENCODE-proximal, ReMap
- SND1: ENCODE-proximal
- CKS1B: ENCODE-proximal
- AP2A1: DoRothEA, ENCODE-proximal, HOCOMOCO, ReMap
- PRKACA: ENCODE-proximal
- PARS2: ENCODE-proximal
- RNF5: ENCODE-proximal
- CEP152: ENCODE-proximal
- HNRNPC: ENCODE-proximal
- TRAF2: ENCODE-proximal
- ZNF823: ENCODE-proximal
- ING1: DoRothEA, ENCODE-proximal, ReMap
- LRCH4: ENCODE-proximal
- APOC2: ENCODE-distal
- MPZL1: ENCODE-proximal
- FNBP4: ENCODE-proximal
- PACSIN2: ENCODE-proximal
- MSH2: ENCODE-proximal
- ZNF77: ENCODE-proximal
- EPM2AIP1: ENCODE-proximal
- SCAND3: ENCODE-distal
- SFXN3: ENCODE-proximal
- HMGCS1: ENCODE-proximal
- ANP32A: ENCODE-proximal
- PPM1B: ENCODE-proximal
- CREB3L4: ENCODE-proximal
- ZNF8: ENCODE-proximal
- PPP6R3: ENCODE-proximal
- PDP2: ENCODE-proximal
- YBX1: ENCODE-proximal
- TPH1: CollecTRI, DoRothEA, TRRUST; PMID 9645961
- RIPOR3: ENCODE-distal
- RAB3A: ENCODE-proximal
- PRR11 (proline rich 11): ENCODE-proximal
- MLH1 (mutL homolog 1): ENCODE-proximal
- NARF: ENCODE-proximal
- GOLPH3L: ENCODE-proximal
- LMAN2 (lectin, mannose binding 2): ENCODE-proximal
- GLO1: ENCODE-proximal
- SON: DoRothEA, ENCODE-proximal, IntAct
- TMEM183BP: ENCODE-proximal
- OSBP: ENCODE-proximal
- PMF1: ENCODE-proximal
- E2F3: ENCODE-proximal
- ZNF101: ENCODE-proximal
- HEPACAM: ENCODE-distal
- CCNL2: ENCODE-proximal
- FXR2: CollecTRI, DoRothEA, JASPAR, TRRUST; PMID 16886907
- KMT5C: ENCODE-proximal
- KCTD9: ENCODE-proximal
- NFYA: CollecTRI, ENCODE-proximal, ExTRI; PMID 12857858
- EXOC4: DoRothEA, ENCODE-proximal, ReMap
- SOX18: CollecTRI, DoRothEA, SIGNOR, TRRUST; PMID 18496767
- HNRNPA1: ENCODE-proximal
- HMG20B: ENCODE-proximal
- ERBB3: ENCODE-distal
- UVRAG: ARACNe-GTEx, DoRothEA, ENCODE-proximal, ReMap
- ACTB: CollecTRI, DoRothEA, DoRothEA-A, ORegAnno, PAZAR, ReMap; PMID 1762920
- THAP8: ENCODE-proximal
- ARAF: DoRothEA, ENCODE-proximal, ReMap
- RBMX (RNA binding motif protein X-linked): ENCODE-proximal
- SP1: ENCODE-proximal
- EIF4A1: ENCODE-proximal
- NUCB2: DoRothEA, ENCODE-proximal, JASPAR, ReMap
- GOT1: ENCODE-proximal
- CCHCR1: ENCODE-proximal
- GFI1B: CollecTRI, DoRothEA, SIGNOR, TRRUST; PMID 19965638
- APOE: ENCODE-distal
- PNPO: ENCODE-proximal
- SP2: ENCODE-proximal
- ARRDC4: ENCODE-proximal
- KANSL2: ENCODE-proximal
- CREB3L2: DoRothEA, ENCODE-proximal, ReMap
- TXNIP: DoRothEA, ENCODE-proximal, JASPAR, ReMap
- COQ8A: ARACNe-GTEx, DoRothEA, ENCODE-proximal, ReMap
- WDR62: ENCODE-proximal
- KLF10: DoRothEA, ENCODE-proximal, ReMap
- ARID4A: ENCODE-proximal
- EDEM3: ENCODE-proximal
- CNOT1: ENCODE-proximal
- AP4M1: ENCODE-proximal
- PRMT1: ENCODE-proximal
- CEP89: ENCODE-proximal
- SARNP: ENCODE-proximal
- SLC25A42: ENCODE-proximal
- AKAP8L: ENCODE-proximal
- ZNF280A: ENCODE-proximal
- GPX4: ENCODE-proximal
- AGPAT1: ENCODE-proximal
- DLX2: ENCODE-proximal
- HSPA1B: CollecTRI, ENCODE-proximal, Pavlidis2021; PMID 24041570
- SERPIND1: ENCODE-distal
- RND1 (Rho family GTPase 1): ENCODE-proximal
- ATP1A3: PAZAR; PMID 15462673
- ENO1: ENCODE-proximal
- EIF2AK3: DoRothEA, ENCODE-proximal, HOCOMOCO, ReMap
- ARHGAP19: ENCODE-proximal
- ROGDI: ENCODE-proximal
- P4HB: ENCODE-proximal
- ETV4: ENCODE-proximal
- FANCF: ENCODE-proximal
- H2BC12: ENCODE-proximal
- AIMP2: ENCODE-proximal
- BRCA1: DoRothEA, ENCODE-distal, ReMap
- AKR1E2: ENCODE-proximal
- HOMEZ: ENCODE-proximal
- H2AC12: ENCODE-proximal
- SHKBP1: ENCODE-proximal
- ZBTB3: ENCODE-proximal
- CEP164: ENCODE-proximal
- HBP1: ENCODE-proximal
- PROM2: ENCODE-distal
- WDR81: ENCODE-proximal
- ZNF689: ENCODE-proximal
- CRLF1: ENCODE-distal
- QSOX1: ENCODE-distal
- ID1: ENCODE-proximal
- STK11: CollecTRI, DoRothEA, TRRUST; PMID 22412893
- SLC39A5: ENCODE-distal
- GINS4: ENCODE-proximal
- UGP2: ENCODE-proximal
- ZNF253: DoRothEA, ENCODE-proximal, ReMap
- SETD5: ENCODE-proximal
- LPIN1: CollecTRI, DoRothEA, TRRUST; PMID 19553673
- GATAD2B: ENCODE-proximal
- ANP32E: ENCODE-proximal
- CD7: ENCODE-distal
- PPWD1: ENCODE-proximal
- MSMO1: ENCODE-proximal
- DUSP10: ENCODE-proximal
- ESS2: ENCODE-proximal
- SORT1: ENCODE-proximal
- HLF: ENCODE-distal
- EHBP1: ENCODE-proximal
- HSP90B1: ENCODE-proximal
- ZSWIM3: ENCODE-proximal
- AK2 (adenylate kinase 2): DoRothEA, ENCODE-proximal, ReMap
- ZNF43: ENCODE-proximal
- HYCC1: ENCODE-proximal
- PRPF40A: ENCODE-proximal
- NIPAL3: ENCODE-proximal
- H2BC11: DoRothEA, ENCODE-proximal, ReMap
- GART: DoRothEA, ENCODE-proximal, ReMap
- MTMR4: ENCODE-proximal
- PSMB3: ENCODE-proximal
- SDF2L1: ENCODE-proximal
- AGFG2: ENCODE-proximal
- MYH10: ENCODE-proximal
- CRYZL1: ARACNe-GTEx, DoRothEA, ENCODE-proximal, JASPAR, ReMap
- CDCA3: ENCODE-proximal
- MTFR2 (mitochondrial fission regulator 2): ENCODE-proximal
- MPV17L2 (MPV17 mitochondrial inner membrane protein like 2): ENCODE-proximal
- KIF14: ENCODE-proximal
- ZNF687: ENCODE-proximal
- RAB4B: ENCODE-proximal
- PILRB: ENCODE-proximal
- ASPM: ENCODE-proximal
- ZWINT: ENCODE-proximal
- ZNF143: ENCODE-proximal
- CHAF1A: ENCODE-proximal
- FUT6: ENCODE-distal
- RRM2: ENCODE-proximal
- SGPL1: ENCODE-distal
- DROSHA: ENCODE-proximal
- ARMC6: ENCODE-distal
- FABP1: ENCODE-distal
- H3-3B: ENCODE-proximal
- DYNLL1: ENCODE-proximal
- PROSER3: ENCODE-proximal
- ING3 (inhibitor of growth family member 3): ENCODE-proximal
- PGD: ENCODE-proximal
- PEG10: ENCODE-distal
- CANX: DoRothEA, ENCODE-proximal, ReMap
- NUMB (NUMB endocytic adaptor protein): ENCODE-proximal
- DRC10: ENCODE-proximal
- MRPL18: DoRothEA, ENCODE-proximal, ReMap
- FAS: CollecTRI, DoRothEA, TRRUST; PMID 9261184
- SACK1D (scaffolding CK1 anchoring protein D): ENCODE-proximal
- ZNF718: ENCODE-proximal
- MIIP: ENCODE-proximal
- HSPA1A: CollecTRI, ENCODE-proximal, Pavlidis2021; PMID 24041570
- SIRT2: DoRothEA, ENCODE-proximal, ReMap
- PCLAF: ENCODE-proximal
- PDZD7: ENCODE-proximal
- CNPY3: ENCODE-proximal
- ZNF526: ENCODE-proximal
- ZNF714: ENCODE-proximal
- PSMA5: ENCODE-proximal
- HNRNPL: ENCODE-proximal
- STRIP2: ENCODE-proximal
- DCLRE1C: ENCODE-proximal
- H2AC17: ENCODE-proximal
- KDM4B: DoRothEA, ENCODE-proximal, ReMap
- CREB3L3: ENCODE-proximal
- KPNA2: DoRothEA, ENCODE-proximal, ReMap
- HDGFL2: ENCODE-proximal
- MCCC1: DoRothEA, ENCODE-proximal, ReMap
- PPIA: ENCODE-proximal
- COPZ1: ENCODE-proximal
- BPGM: ENCODE-proximal
- GLRX5: ENCODE-proximal
- LIPC: ENCODE-distal
- RPS6KA5: ENCODE-proximal
- ADM: ENCODE-distal
- HNRNPUL1: ENCODE-proximal
- TMED6: ENCODE-distal
- PXMP4: ENCODE-proximal
- SIN3A: DoRothEA, ENCODE-proximal, ReMap
- ASS1: ENCODE-distal
- ACOT8: ENCODE-proximal
- RECQL: ENCODE-proximal
- GNAZ: ENCODE-proximal
- KATNB1: ENCODE-proximal
- SKA2: ENCODE-proximal
- ZNF564: ENCODE-proximal
- YJU2: ENCODE-proximal
- EBI3: ENCODE-distal
- ZNF267: ENCODE-proximal
- TMTC4: ENCODE-proximal
- PTPDC1: DoRothEA, ENCODE-proximal, ReMap
- SHC1: ENCODE-proximal
- STIP1: ENCODE-proximal
- MAF1: ENCODE-proximal
- DLK1: ENCODE-distal
- ZSWIM4: DoRothEA, ENCODE-proximal, ReMap
- MMD: ENCODE-distal
- DDA1: ENCODE-proximal
- MSH5: ENCODE-proximal
- CHCHD6: ENCODE-proximal
- MTMR12: ENCODE-proximal
- WDCP: ENCODE-proximal
- AKAP8: ENCODE-proximal
- ZNF92: ENCODE-proximal
- HIGD1A: ENCODE-proximal
- P2RY8: ENCODE-distal
- SFPQ: ENCODE-proximal
- TOP2A: CollecTRI, ENCODE-proximal, ExTRI, NTNU.Curated; PMID 21252292
- FGFR3: ENCODE-distal
- SULT2A1: ENCODE-distal
- LAMA4: ENCODE-distal
- CBX5: DoRothEA, ENCODE-proximal, ReMap
- FLAD1: ENCODE-proximal
- MAT1A: ENCODE-distal
- ZBTB20 (zinc finger and BTB domain containing 20): DoRothEA, ENCODE-proximal, ReMap
- HNRNPAB: ENCODE-proximal
- CENPK: ENCODE-proximal
- PCNT: ENCODE-proximal
- HMGB2: ENCODE-proximal
- ZNF695: ENCODE-proximal
- KIF24: ENCODE-proximal
- HOXB2: ENCODE-proximal
- TANGO2 (transport and golgi organization 2 homolog): DoRothEA, ENCODE-proximal, ReMap
- VBP1: ENCODE-proximal
- TUBB4B (tubulin beta 4B class IVb): ENCODE-proximal
- GPR108: ENCODE-proximal
- SWSAP1: ENCODE-proximal
- FBXO24: ENCODE-proximal
- ZNF519 (zinc finger protein 519): ENCODE-proximal
- CDKN1B: CollecTRI, DoRothEA, TRRUST; PMID 15064717
- AKTIP: ENCODE-proximal
- GOLT1B: ENCODE-proximal
